carbon storage regulator
KEGG ortholog K03563
Symbol: csrA

Pathways
- Two-component system (map02020)
- Biofilm formation - Pseudomonas aeruginosa (map02025)
- Biofilm formation - Escherichia coli (map02026)
- Biofilm formation - Vibrio cholerae (map05111)

Functional classification
- KEGG Orthology (KO) > Brite Hierarchies > Protein families: genetic information processing > Messenger RNA biogenesis
- Messenger RNA biogenesis > Prokaryotic type > Bacterial mRNA degradation factors > Other RNA degradation factors > Others

Genes in model organisms
- Escherichia coli K-12 MG1655: csrA
- Bacillus subtilis subsp. subtilis 168: csrA
- Pseudomonas aeruginosa PAO1: rsmA

Cross-references
- COG: COG1551

References
- Wei BL et al. Positive regulation of motility and flhDC expression by the RNA-binding protein CsrA of Escherichia coli. Mol Microbiol 40:245-56 (2001) doi:10.1046/j.1365-2958.2001.02380.x
